Pathway figure: Metabolomics Point out the Effects of Carfilzomib on Aromatic Amino Acid Biosynthesis and Degradation
Paper: Metabolomics Point out the Effects of Carfilzomib on Aromatic Amino Acid Biosynthesis and Degradation. Ioanna Barla, et al. Int J Mol Sci. 2023 Sep;24(18):13966. PMC10530946, F8

Caption: Summary of the detected alterations occurring in the Trp degradation pathway at renal level. The metabolites included in the red border were upregulated, and those included in the green border were downregulated in Cfz-treated mice. The metabolites described only by their name were not affected by the drug. The box-plots represent the regulation of the metabolites in the samples: the pink represent the Cfz-treated mice and, the blue the Control mice.
